Glycerophospholipid metabolism in Staphylococcus aureus (strain COL)

Class: Membrane lipid metabolism

Member: Glycerol-3-phosphate dehydrogenase [NAD(P)+], gene gpsA (SACOL1514), UniProt Q5HFU9, EC 1.1.1.94
  dihydroxyacetone phosphate + NADH + H(+) => sn-glycerol 3-phosphate + NAD(+) [RHEA:11092]
  dihydroxyacetone phosphate + NADPH + H(+) => sn-glycerol 3-phosphate + NADP(+) [RHEA:11096]
  Location: Cytoplasm
  Evidence for the pathway: by sequence model
Member: Heptaprenylglyceryl phosphate synthase, gene pcrB (SACOL1967), UniProt Q5HEL6, EC 2.5.1.n9
  sn-glycerol 1-phosphate + all-trans-heptaprenyl diphosphate = 3-heptaprenyl-sn-glycero-1-phosphate + diphosphate [RHEA:33495]
  Cofactors: Mg(2+)
  Function: Prenyltransferase that catalyzes in vivo the transfer of the heptaprenyl moiety of heptaprenyl pyrophosphate (HepPP; 35 carbon atoms) to the C3 hydroxyl of sn-glycerol-1-phosphate (G1P), producing heptaprenylglyceryl phosphate (HepGP). This reaction is an ether-bond-formation step in the biosynthesis of archaea-type G1P-based membrane lipids found in Bacillales.
  Evidence for the pathway: by sequence model
